C1b-C2b:*-*:C5a+O2b-C2c+O1a; C5a-C2c:*-*:C1b+C5a+O5a-C2b+C5a+O1a; O2b-O1a:P1b-*:C1b-C2b
KEGG reaction class RC02779 (atom-type changes at the reaction centre, the different atoms and the matched atoms)

Substrate-product pairs:
1,2-Dihydroxy-5-(methylthio)pent-1-en-3-one / 2,3-Diketo-5-methylthiopentyl-1-phosphate

Reactions:
2,3-Diketo-5-methylthiopentyl-1-phosphate + H2O <=> 1,2-Dihydroxy-5-(methylthio)pent-1-en-3-one + Orthophosphate (R07395)

Pathways:
Cysteine and methionine metabolism (rn00270)
Metabolic pathways (rn01100)

Orthologs:
enolase-phosphatase E1 [EC:3.1.3.77] (K09880)
methylthioribulose 1-phosphate dehydratase / enolase-phosphatase E1 [EC:4.2.1.109 3.1.3.77] (K16054)
